Organism: Caenorhabditis elegans

Components:
- tat-5 (Probable phospholipid-transporting ATPase tat-5, UniProt G5EBH1)
- mon-2 (Monensin-resistant homolog 2, UniProt Q19338), 2 copies
- pad-1 (Protein pad-1, UniProt Q9XW10), 2 copies

EC: 7.6.2.1
Evidence: biological system reconstruction evidence based on inference from background scientific knowledge used in manual assertion (ECO:0005547)
References: PMID 39875509, PMID 30213940, PMID 35388894

Complex: tat-5-mon-2-pad-1, golgi transporter complex
Complex Portal accession: CPX-26622
Also called: P4B-ATPase complex

Plays a role in endosomal recycling, as well as an important role in regulating lipid asymmetry and inhibiting extracellular vesicle formation. Enables snx-3 (Q9XW41) retromer-mediated endosomal sorting of mig-14 (Q7YWX7), which transports WNT morphogens to the cell surface in developing tissues. Complex is involved in the formation of endosomal carriers that direct mig-14 trafficking from the endoplasmic reticulum back to Golgi, and away from lysosomal degradation. Depletion of pad-1 results in embryonic lethality, whilst depleted tat-5 results in gastrulation defects and embryonic lethality.

Gene Ontology: regulation of retrograde transport, endosome to Golgi (GO:1905279); Golgi apparatus (GO:0005794); Golgi to endosome transport (GO:0006895)